AML*
Organism: Homo sapiens
Source: CancerGeneCensus, tumour types somatic

Members (6):
- DDX10, GAS7, HOXA9, HOXD13, SEPTIN9, TOP1